Reaction: NADH + H+ + 2-Amino-4-hydroxy-6,7-dimethyldihydropteridine <-> NAD+ + 2-Amino-4-hydroxy-6,7-dimethyltetrahydropteridine (SABIO-RK)

Homo sapiens: 6,7-dihydropteridine reductase (EC 1.5.1.34), QDPR (P09417). Source: Isolation and characterization of dihydropteridine reductase from human liver (PMID 7317032).
  NADH + H+ + 2-Amino-4-hydroxy-6,7-dimethyldihydropteridine => 2-Amino-4-hydroxy-6,7-dimethyltetrahydropteridine + NAD+; tissue liver; rate law Michaelis-Menten; pH 7.2, 37 °C; concentration(NADH) 0 to 0.0003 M, Vmax 0.0078 mol s^-1 g^-1, concentration(2-Amino-4-hydroxy-6,7-dimethyldihydropteridine) 7.5e-05 M, Km(NADH) 2.9e-05 M
  2-Amino-4-hydroxy-6,7-dimethyltetrahydropteridine + NAD+ => NADH + 2-Amino-4-hydroxy-6,7-dimethyldihydropteridine + H+; tissue liver; rate law Michaelis-Menten; pH 7.2, 37 °C; concentration(NAD+) 0.0001 M, concentration(2-Amino-4-hydroxy-6,7-dimethyltetrahydropteridine) 0 to 0.0004 M, Vmax 0.0102 mol s^-1 g^-1, Km(2-Amino-4-hydroxy-6,7-dimethyltetrahydropteridine) 3.6e-05 M, kcat 510 s^-1